MNXR103803: RE3126

Reaction: (2E,9Z,12Z,15Z,18Z,21Z)-tetracosahexaenoyl-CoA + H2O = 3(S)-hydroxy-tetracosa-9,12,15,18,21-all-cis-pentaenoyl-CoA
Mass and charge balanced.

The same reaction in each source database:
- BiGG RE3126C (RE3126): H2O H2O + 2-trans-9,12,15,18,21-all-cis-tetracosahexaenoyl-CoA = 3(S)-hydroxy-tetracosa-9,12,15,18,21-all-cis-pentaenoyl-CoA
